MNXR148604: Dolichyl-diphosphooligosaccharide:protein-L-asparagine oligopolysaccharidotransferase

Reaction: Protein asparagine (MNXM145923) + Oligosaccharide-PP-Dol (MNXM738535) = Glycoprotein with the oligosaccharide chain attached by N-glycosyllinkage to protein L-asparagine (MNXM148271) + C80 dolichol diphosphate (MNXM726933)
Not balanced or not checked.
Compounds:
- Protein asparagine (MNXM145923; keggC:C03021), C5H7N3O3*2, charge 0, SMILES [*]NC(=O)[C@H](CC(N)=O)NC([*])=O
- Oligosaccharide-PP-Dol (MNXM738535; seedM:cpd12494)
- Glycoprotein with the oligosaccharide chain attached by N-glycosyllinkage to protein L-asparagine (MNXM148271; chebi:5489), C21H32N5O13*3, charge 0, SMILES [*]NC(=O)[C@H](CC(=O)N[C@@H]1O[C@H](CO)[C@@H](O[C@@H]2O[C@H](CO)[C@@H](O[*])[C@H](O)[C@H]2NC(C)=O)[C@H](O)[C@H]1NC(C)=O)NC([*])=O
- C80 dolichol diphosphate (MNXM726933; metacycM:CPD-17851), C80H131O7P2, charge -3, SMILES CC(C)=CCC/C(C)=C/CC/C(C)=C/CC/C(C)=C\CC/C(C)=C\CC/C(C)=C\CC/C(C)=C\CC/C(C)=C\CC/C(C)=C\CC/C(C)=C\CC/C(C)=C\CC/C(C)=C\CC/C(C)=C\CC/C(C)=C\CC/C(C)=C\CCC(C)CCOP(=O)([O-])OP(=O)([O-])[O-]
EC numbers: 2.4.1.119 (Transferred entry: 2.4.99.18); 2.4.99.18 (dolichyl-diphosphooligosaccharide--protein glycotransferase)

The same reaction in each source database:
- ModelSEED rxn06620 (Dolichyl-diphosphooligosaccharide:protein-L-asparagine oligopolysaccharidotransferase; Dolichyl-diphosphooligosaccharide:protein-L-asparagine; R04216; oligopolysaccharidotransferase): Protein asparagine + Oligosaccharide-PP-Dol = Dolichyl diphosphate + Glycoprotein with the oligosaccharide chain attached by N-glycosyl linkage to protein L-asparagine
